A biochemical reaction

## Equation
(15S)-15-Hydroxy-5,8,11-cis-13-trans-eicosatetraenoate + NAD+ <=> 15-OxoETE + NADH + H+

## Compounds
* NAD+ (C00003, C21H28N7O14P2)
* NADH (C00004, C21H29N7O14P2)
* H+ (C00080, H)
* 15-OxoETE (C04577, C20H30O3)
* (15S)-15-Hydroxy-5,8,11-cis-13-trans-eicosatetraenoate (C04742, C20H32O3)

## Substrate-product pairs
* NAD+ / NADH (RC00001)
* 15-OxoETE / (15S)-15-Hydroxy-5,8,11-cis-13-trans-eicosatetraenoate (RC00241)

## Pathways
* Arachidonic acid metabolism (map00590)
* Metabolic pathways (map01100)

Name of this reaction: (15S)-15-hydroxy-5,8,11-cis-13-trans-icosatetraenoate:NAD+ 15-oxidoreductase
KEGG reaction R04517

## Enzymes
* 15-hydroxyicosatetraenoate dehydrogenase (EC 1.1.1.232)

## Cross-references
* RHEA: 23263
